MNXR184435: reaction in the MetaNetX namespace

Reaction: 11-oxo-beta-amyrin (MNXM1371460) + Reduced flavin (MNXM728242) + O2 (MNXM735438) = Flavin (MNXM729101) + 30-hydroxy-11-oxo-beta-amyrin (MNXM734949) + H2O (WATER)
Not balanced or not checked.
Compounds:
- 11-oxo-beta-amyrin (MNXM1371460; chebi:63184), C30H48O2, charge 0, SMILES CC1(C)CC[C@]2(C)CC[C@]3(C)C(=CC(=O)[C@@H]4[C@@]5(C)CC[C@H](O)C(C)(C)[C@@H]5CC[C@]43C)[C@@H]2C1
- Reduced flavin (MNXM728242; seedM:cpd21035), C12H11N4O2*, charge 0, SMILES [*]N1C2=CC(C)=C(C)C=C2NC2C(=O)NC(=O)N=C21
- O2 (MNXM735438; chebi:15379), O2, charge 0, SMILES O=O
- Flavin (MNXM729101; seedM:cpd11630), C12H9N4O2*, charge 0, SMILES [*]N1C2=CC(C)=C(C)C=C2N=C2C(=O)NC(=O)N=C21
- 30-hydroxy-11-oxo-beta-amyrin (MNXM734949; metacycM:CPD-13670), C30H48O3, charge 0, SMILES CC1(C)C2CC[C@]3(C)C(C(=O)C=C4C5C[C@@](C)(CO)CC[C@]5(C)CC[C@]43C)[C@@]2(C)CC[C@@H]1O
- H2O (WATER; mnx:WATER), H2O, charge 0, SMILES [H]O[H]

The same reaction in each source database:
- ModelSEED rxn42128: O2 + Reduced flavin + 11-Oxo-beta-amyrin = H2O + H+ + Flavin + 30-hydroxy-11-oxo-beta-amyrin
